Organism: Homo sapiens

Complexes listed under this subunit:
[this subunit] x2 [PDB; PDB:8hni, PDB:6wqk, PDB:8du2, PDB:7wm3, PDB:8ec7, PDB:8duw, PDB:5wwf]

Subunit: HNRNPA2B1